2-naphthol
Rattus norvegicus, Comparative Toxicogenomics Database, MeSH C028405

Interactions in context:
- 2-naphthol inhibits the reaction [Metribolone binds to AR protein] (PMID 3695475)
- UGT2B1 protein results in increased glucuronidation of 2-naphthol (PMID 8302279)
- UGT2B15 protein results in increased metabolism of 2-naphthol (PMID 7574722)
